# IL-17 receptor-IL-17C complex

Organism: Homo sapiens
Source: CORUM
Cell line: HEK293 cells
Purification: affinity chromatography technology
Reference: PMID 21993849

IL-17C signals through the IL-17RE-IL-17RA receptor complex by directly binding to the extracellular domains of IL-17RE or IL-17RA (PMID: 21993849).

Subunits (3):
- IL17C (interleukin 17C): Interleukin-17C
- IL17RA (interleukin 17 receptor A): Interleukin-17 receptor A
- IL17RE (interleukin 17 receptor E): Interleukin-17 receptor E

Synonyms: IL17C-IL17RA-IL17RE complex; IL-17C-IL-17RA-IL-17RE complex; Interleukin-17C-Interleikin-17RA-Interleikin-17RE complex
Functions: immune response; response to bacterium; cytokine-mediated signaling pathway; interleukin-17 receptor activity; regulation of tumor necrosis factor production; defense response to bacterium; response to interleukin-17
Drugs: Brodalumab is a monoclonal antibody with high affinity to IL-17 receptor chain A (IL17RA). Thus, brodalumab blocks the biological activities of the pro-inflammatory cytokines IL-17A, IL-17F, IL-17A/F heterodimer, IL-17C, and IL-17E, resulting in inhibition of the inflammation and clinical symptoms associated with psoriasis (PMID: 31372022).
